RHEA:43744: tRNA(Ile)-lysidine synthetase (part 1 of 2)

Enzyme classification: EC 6.3.4.19, tRNA(Ile)-lysidine synthetase
Equation: cytidine(34) in tRNA(Ile2) + L-lysine + ATP = lysidine(34) in tRNA(Ile2) + AMP + diphosphate + H(+)
Left side:
- cytidine(34) in tRNA(Ile2): GENERIC:10625; reactive part CMP residue (CHEBI:82748, position 34)
- L-lysine [L-lysinium(1+)]: CHEBI:32551; formula C6H15N2O2, charge 1; SMILES [NH3+]CCCC[C@H]([NH3+])C(=O)[O-]
- ATP [ATP(4−)]: CHEBI:30616; formula C10H12N5O13P3, charge -4; SMILES Nc1ncnc2c1ncn2[C@@H]1O[C@H](COP(=O)([O-])OP(=O)([O-])OP(=O)([O-])[O-])[C@@H](O)[C@H]1O
Right side:
- lysidine(34) in tRNA(Ile2): GENERIC:10670; reactive part lysidine monophosphate residue (CHEBI:83665, position 34)
- AMP [adenosine 5'-monophosphate(2−)]: CHEBI:456215; formula C10H12N5O7P, charge -2; SMILES Nc1ncnc2c1ncn2[C@@H]1O[C@H](COP(=O)([O-])[O-])[C@@H](O)[C@H]1O
- diphosphate [diphosphate(3−)]: CHEBI:33019; formula HO7P2, charge -3; SMILES O=P([O-])([O-])OP(=O)([O-])O
- H(+) [hydron]: CHEBI:15378; formula H, charge 1; SMILES [H+]
Reaction SMILES (left to right): *O[C@H]1[C@@H](O)[C@H](N2C=CC(N)=NC2=O)O[C@@H]1COP(*)(=O)[O-].[NH3+]CCCC[C@H]([NH3+])C(=O)[O-].NC1=NC=NC2=C1N=CN2[C@@H]1O[C@H](COP(=O)([O-])OP(=O)([O-])OP(=O)([O-])[O-])[C@@H](O)[C@H]1O>>*O[C@H]1[C@@H](O)[C@H](N2C=CC(=N)[NH+]=C2NCCCC[C@H]([NH3+])C(=O)[O-])O[C@@H]1COP(*)(=O)[O-].NC1=NC=NC2=C1N=CN2[C@@H]1O[C@H](COP(=O)([O-])[O-])[C@@H](O)[C@H]1O.O=P([O-])([O-])OP(=O)([O-])O.[H+]
Status: approved, chemically balanced.
Gene Ontology function: GO:0032267 tRNA(Ile)-lysidine synthase activity
Cross-references: EcoCyc RXN-1961; MetaCyc RXN-1961; KEGG R09597

Enzymes curated in Swiss-Prot (322 proteins, 322 organisms):
- Bacillus subtilis (strain 168): tilS, tRNA(Ile)-lysidine synthase (P37563; experimental; PMID:14527414)
- Escherichia coli (strain K12): tilS, tRNA(Ile)-lysidine synthase (P52097; experimental; PMID:14527414)
- Acinetobacter baylyi (strain ATCC 33305 / BD413 / ADP1): tilS, tRNA(Ile)-lysidine synthase (Q6F880; by sequence model)
- Actinobacillus pleuropneumoniae serotype 3 (strain JL03): tilS, tRNA(Ile)-lysidine synthase (B0BRD5; by sequence model)
- Actinobacillus pleuropneumoniae serotype 5b (strain L20): tilS, tRNA(Ile)-lysidine synthase (A3N2I9; by sequence model)
- Actinobacillus pleuropneumoniae serotype 7 (strain AP76): tilS, tRNA(Ile)-lysidine synthase (B3GYM3; by sequence model)
- Actinobacillus succinogenes (strain ATCC 55618 / DSM 22257 / CCUG 43843 / 130Z): tilS, tRNA(Ile)-lysidine synthase (A6VNE4; by sequence model)
- Agrobacterium fabrum (strain C58 / ATCC 33970) (Agrobacterium tumefaciens (strain C58)): tilS, tRNA(Ile)-lysidine synthase (Q8U9L7; by sequence model)
- Alkalilimnicola ehrlichii (strain ATCC BAA-1101 / DSM 17681 / MLHE-1): tilS, tRNA(Ile)-lysidine synthase (Q0A7K1; by sequence model)
- Anaplasma marginale (strain St. Maries): tilS, tRNA(Ile)-lysidine synthase (Q5P9R1; by sequence model)
- Aquifex aeolicus (strain VF5): tilS, tRNA(Ile)-lysidine synthase (O67728; by sequence model)
- Aromatoleum aromaticum (strain DSM 19018 / LMG 30748 / EbN1) (Azoarcus sp. (strain EbN1)): tilS, tRNA(Ile)-lysidine synthase (Q5P2I9; by sequence model)
- Aster yellows witches'-broom phytoplasma (strain AYWB): tilS, tRNA(Ile)-lysidine synthase (Q2NIN4; by sequence model)
- Azoarcus olearius: tilS, tRNA(Ile)-lysidine synthase (A1K3X8; by sequence model)
- Bacillus anthracis: tilS, tRNA(Ile)-lysidine synthase (Q81VX7; by sequence model)
- Bacillus cereus (strain ATCC 10987 / NRS 248): tilS, tRNA(Ile)-lysidine synthase (Q73FE5; by sequence model)
- Bacillus cereus (strain ATCC 14579 / DSM 31 / CCUG 7414 / JCM 2152 / NBRC 15305 / NCIMB 9373 / NCTC 2599 / NRRL B-3711): tilS, tRNA(Ile)-lysidine synthase (Q81J84; by sequence model)
- Bacillus cereus (strain ZK / E33L): tilS, tRNA(Ile)-lysidine synthase (Q63HD6; by sequence model)
- Bacillus licheniformis (strain ATCC 14580 / DSM 13 / JCM 2505 / CCUG 7422 / NBRC 12200 / NCIMB 9375 / NCTC 10341 / NRRL NRS-1264 / Gibson 46): tilS, tRNA(Ile)-lysidine synthase (Q65PF4; by sequence model)
- Bacillus thuringiensis subsp. konkukian (strain 97-27): tilS, tRNA(Ile)-lysidine synthase (Q6HPV4; by sequence model)
- Bacteroides fragilis (strain YCH46): tilS, tRNA(Ile)-lysidine synthase (Q64WF9; by sequence model)
- Bacteroides thetaiotaomicron (strain ATCC 29148 / DSM 2079 / JCM 5827 / CCUG 10774 / NCTC 10582 / VPI-5482 / E50): tilS, tRNA(Ile)-lysidine synthase (Q8A7D1; by sequence model)
- Bartonella henselae (strain ATCC 49882 / DSM 28221 / CCUG 30454 / Houston 1) (Rochalimaea henselae): tilS, tRNA(Ile)-lysidine synthase (Q6G5P5; by sequence model)
- Bartonella quintana (strain Toulouse) (Rochalimaea quintana): tilS, tRNA(Ile)-lysidine synthase (Q6FYQ5; by sequence model)
- Bartonella tribocorum (strain DSM 28219 / CCUG 45778 / CIP 105476 / IBS 506): tilS, tRNA(Ile)-lysidine synthase (A9IYI2; by sequence model)
- Bdellovibrio bacteriovorus (strain ATCC 15356 / DSM 50701 / NCIMB 9529 / HD100): tilS, tRNA(Ile)-lysidine synthase (Q6MLS8; by sequence model)
- Beutenbergia cavernae (strain ATCC BAA-8 / DSM 12333 / CCUG 43141 / JCM 11478 / NBRC 16432 / NCIMB 13614 / HKI 0122): tilS, tRNA(Ile)-lysidine synthase (C5BYK3; by sequence model)
- Bifidobacterium animalis subsp. lactis (strain AD011): tilS, tRNA(Ile)-lysidine synthase (B8DWC0; by sequence model)
- Bifidobacterium longum (strain DJO10A): tilS, tRNA(Ile)-lysidine synthase (B3DR08; by sequence model)
- Bifidobacterium longum (strain NCC 2705): tilS, tRNA(Ile)-lysidine synthase (Q8G3S4; by sequence model)
- Bifidobacterium longum subsp. infantis (strain ATCC 15697 / DSM 20088 / JCM 1222 / NCTC 11817 / S12): tilS, tRNA(Ile)-lysidine synthase (B7GP48; by sequence model)
- Blochmanniella floridana: tilS, tRNA(Ile)-lysidine synthase (Q7VRC9; by sequence model)
- Blochmanniella pennsylvanica (strain BPEN): tilS, tRNA(Ile)-lysidine synthase (Q493B5; by sequence model)
- Bordetella bronchiseptica (strain ATCC BAA-588 / NCTC 13252 / RB50) (Alcaligenes bronchisepticus): tilS, tRNA(Ile)-lysidine synthase (Q7WLK7; by sequence model)
- Bordetella parapertussis (strain 12822 / ATCC BAA-587 / NCTC 13253): tilS, tRNA(Ile)-lysidine synthase (Q7W859; by sequence model)
- Bordetella pertussis (strain Tohama I / ATCC BAA-589 / NCTC 13251): tilS, tRNA(Ile)-lysidine synthase (Q7VX92; by sequence model)
- Borrelia garinii subsp. bavariensis (strain ATCC BAA-2496 / DSM 23469 / PBi) (Borreliella bavariensis): tilS, tRNA(Ile)-lysidine synthase (Q65ZY6; by sequence model)
- Borreliella afzelii (strain PKo) (Borrelia afzelii): tilS, tRNA(Ile)-lysidine synthase (Q0SM64; by sequence model)
- Borreliella burgdorferi (strain ATCC 35210 / DSM 4680 / CIP 102532 / B31) (Borrelia burgdorferi): tilS, tRNA(Ile)-lysidine synthase (O51728; by sequence model)
- Borreliella burgdorferi (strain ZS7) (Borrelia burgdorferi): tilS, tRNA(Ile)-lysidine synthase (B7J0N4; by sequence model)
- Bradyrhizobium diazoefficiens (strain JCM 10833 / BCRC 13528 / IAM 13628 / NBRC 14792 / USDA 110): tilS, tRNA(Ile)-lysidine synthase (Q9XBG6; by sequence model)
- Bradyrhizobium sp. (strain BTAi1 / ATCC BAA-1182): tilS, tRNA(Ile)-lysidine synthase (A5ERG8; by sequence model)
- Brucella abortus (strain 2308): tilS, tRNA(Ile)-lysidine synthase (Q2YQH6; by sequence model)
- Brucella abortus (strain S19): tilS, tRNA(Ile)-lysidine synthase (B2S7D1; by sequence model)
- Brucella abortus biovar 1 (strain 9-941): tilS, tRNA(Ile)-lysidine synthase (Q57BI8; by sequence model)
- Brucella anthropi (strain ATCC 49188 / DSM 6882 / CCUG 24695 / JCM 21032 / LMG 3331 / NBRC 15819 / NCTC 12168 / Alc 37) (Ochrobactrum anthropi): tilS, tRNA(Ile)-lysidine synthase (A6WY85; by sequence model)
- Brucella canis (strain ATCC 23365 / NCTC 10854 / RM-666): tilS, tRNA(Ile)-lysidine synthase (A9M7J1; by sequence model)
- Brucella melitensis biotype 1 (strain ATCC 23456 / CCUG 17765 / NCTC 10094 / 16M): tilS, tRNA(Ile)-lysidine synthase (Q8YIV0; by sequence model)
- Brucella melitensis biotype 2 (strain ATCC 23457): tilS, tRNA(Ile)-lysidine synthase (C0REV5; by sequence model)
- Brucella ovis (strain ATCC 25840 / 63/290 / NCTC 10512): tilS, tRNA(Ile)-lysidine synthase (A5VS49; by sequence model)
- Brucella suis (strain ATCC 23445 / NCTC 10510): tilS, tRNA(Ile)-lysidine synthase (A9WWG9; by sequence model)
- Brucella suis biovar 1 (strain 1330): tilS, tRNA(Ile)-lysidine synthase (Q8FZ11; by sequence model)
- Buchnera aphidicola subsp. Acyrthosiphon pisum (strain APS) (Acyrthosiphon pisum symbiotic bacterium): tilS, tRNA(Ile)-lysidine synthase (P57211; by sequence model)
- Buchnera aphidicola subsp. Baizongia pistaciae (strain Bp): tilS, tRNA(Ile)-lysidine synthase (Q89AX3; by sequence model)
- Buchnera aphidicola subsp. Schizaphis graminum (strain Sg): tilS, tRNA(Ile)-lysidine synthase (Q8KA23; by sequence model)
- Burkholderia mallei (strain ATCC 23344): tilS, tRNA(Ile)-lysidine synthase (Q62J40; by sequence model)
- Burkholderia pseudomallei (strain K96243): tilS, tRNA(Ile)-lysidine synthase (Q63ST1; by sequence model)
- Caldanaerobacter subterraneus subsp. tengcongensis (strain DSM 15242 / JCM 11007 / NBRC 100824 / MB4) (Thermoanaerobacter tengcongensis): tilS, tRNA(Ile)-lysidine synthase (Q8R7K9; by sequence model)
- Campylobacter jejuni (strain RM1221): tilS, tRNA(Ile)-lysidine synthase (Q5HSX8; by sequence model)
- Campylobacter jejuni subsp. jejuni serotype O:2 (strain ATCC 700819 / NCTC 11168): tilS, tRNA(Ile)-lysidine synthase (Q9PMK7; by sequence model)
- Caulobacter vibrioides (strain ATCC 19089 / CIP 103742 / CB 15) (Caulobacter crescentus): tilS, tRNA(Ile)-lysidine synthase (Q9A3H7; by sequence model)
- Chaetosphaeridium globosum (Charophycean green alga) (Herposteiron globosum): tilS, tRNA(Ile)-lysidine synthase, chloroplastic (Q8M9Y1; by sequence model)
- Chara vulgaris (Common stonewort): tilS, tRNA(Ile)-lysidine synthase, chloroplastic (Q1ACK8; by sequence model)
- Chlamydia abortus (strain DSM 27085 / S26/3) (Chlamydophila abortus): tilS, tRNA(Ile)-lysidine synthase (Q5L5B2; by sequence model)
- Chlamydia caviae (strain ATCC VR-813 / DSM 19441 / 03DC25 / GPIC) (Chlamydophila caviae): tilS, tRNA(Ile)-lysidine synthase (Q822B9; by sequence model)
- Chlamydia felis (strain Fe/C-56) (Chlamydophila felis): tilS, tRNA(Ile)-lysidine synthase (Q255L6; by sequence model)
- Chlamydia muridarum (strain MoPn / Nigg): tilS, tRNA(Ile)-lysidine synthase (Q9PL79; by sequence model)
- Chlamydia pneumoniae (Chlamydophila pneumoniae): tilS, tRNA(Ile)-lysidine synthase (Q9Z6R2; by sequence model)
- Chlamydia trachomatis serovar A (strain ATCC VR-571B / DSM 19440 / HAR-13): tilS, tRNA(Ile)-lysidine synthase (Q3KKJ9; by sequence model)
- Chlamydia trachomatis serovar D (strain ATCC VR-885 / DSM 19411 / UW-3/Cx): tilS, tRNA(Ile)-lysidine synthase (O84847; by sequence model)
- Chlamydia trachomatis serovar L2 (strain ATCC VR-902B / DSM 19102 / 434/Bu): tilS, tRNA(Ile)-lysidine synthase (B0B969; by sequence model)
- Chlamydia trachomatis serovar L2b (strain UCH-1/proctitis): tilS, tRNA(Ile)-lysidine synthase (B0BAU8; by sequence model)
- Chlorella vulgaris (Green alga): tilS, tRNA(Ile)-lysidine synthase, chloroplastic (O20163; by sequence model)
- Chlorobaculum tepidum (strain ATCC 49652 / DSM 12025 / NBRC 103806 / TLS) (Chlorobium tepidum): tilS, tRNA(Ile)-lysidine synthase (Q8KC15; by sequence model)
- Chromobacterium violaceum (strain ATCC 12472 / DSM 30191 / JCM 1249 / CCUG 213 / NBRC 12614 / NCIMB 9131 / NCTC 9757 / MK): tilS, tRNA(Ile)-lysidine synthase (Q7NT72; by sequence model)
- Clostridioides difficile (strain 630) (Peptoclostridium difficile): tilS, tRNA(Ile)-lysidine synthase (Q181G3; by sequence model)
- Clostridium acetobutylicum (strain ATCC 824 / DSM 792 / JCM 1419 / IAM 19013 / LMG 5710 / NBRC 13948 / NRRL B-527 / VKM B-1787 / 2291 / W): tilS, tRNA(Ile)-lysidine synthase (Q97EB0; by sequence model)
- Clostridium perfringens (strain 13 / Type A): tilS, tRNA(Ile)-lysidine synthase (Q8XHL1; by sequence model)
- Clostridium perfringens (strain ATCC 13124 / DSM 756 / JCM 1290 / NCIMB 6125 / NCTC 8237 / Type A): tilS, tRNA(Ile)-lysidine synthase (Q0TMI0; by sequence model)
- Clostridium tetani (strain Massachusetts / E88): tilS, tRNA(Ile)-lysidine synthase (Q899H5; by sequence model)
- Corynebacterium diphtheriae (strain ATCC 700971 / NCTC 13129 / Biotype gravis): tilS, tRNA(Ile)-lysidine synthase (Q6NF90; by sequence model)
- Corynebacterium efficiens (strain DSM 44549 / YS-314 / AJ 12310 / JCM 11189 / NBRC 100395): tilS, tRNA(Ile)-lysidine synthase (Q8FMG0; by sequence model)
- Corynebacterium glutamicum (strain ATCC 13032 / DSM 20300 / JCM 1318 / BCRC 11384 / CCUG 27702 / LMG 3730 / NBRC 12168 / NCIMB 10025 / NRRL B-2784 / 534): tilS, tRNA(Ile)-lysidine synthase (Q6M2E8; by sequence model)
- Coxiella burnetii (strain RSA 493 / Nine Mile phase I): tilS, tRNA(Ile)-lysidine synthase (Q83BJ9; by sequence model)
- Cutibacterium acnes (strain DSM 16379 / KPA171202) (Propionibacterium acnes): tilS, tRNA(Ile)-lysidine synthase (Q6AB49; by sequence model)
- Cyanidioschyzon merolae (strain NIES-3377 / 10D) (Unicellular red alga): tilS, tRNA(Ile)-lysidine synthase, chloroplastic (Q85G85; by sequence model)
- Cyanidium caldarium (Red alga): tilS, tRNA(Ile)-lysidine synthase, chloroplastic (Q9TLW9; by sequence model)
- Dehalococcoides mccartyi (strain CBDB1): tilS, tRNA(Ile)-lysidine synthase (Q3ZYX5; by sequence model)
- Deinococcus deserti (strain DSM 17065 / CIP 109153 / LMG 22923 / VCD115): tilS, tRNA(Ile)-lysidine synthase (C1D1Q9; by sequence model)
- Deinococcus radiodurans (strain ATCC 13939 / DSM 20539 / JCM 16871 / CCUG 27074 / LMG 4051 / NBRC 15346 / NCIMB 9279 / VKM B-1422 / R1): tilS, tRNA(Ile)-lysidine synthase (Q9RV23; by sequence model)
- Desulfotalea psychrophila (strain LSv54 / DSM 12343): tilS, tRNA(Ile)-lysidine synthase (Q6AJ19; by sequence model)
- Edwardsiella ictaluri (strain 93-146): tilS, tRNA(Ile)-lysidine synthase (C5B7T0; by sequence model)
- Enterobacter sp. (strain 638): tilS, tRNA(Ile)-lysidine synthase (A4W6T3; by sequence model)
- Enterococcus faecalis (strain ATCC 700802 / V583): tilS, tRNA(Ile)-lysidine synthase (Q839B3; by sequence model)
- Escherichia coli O157:H7: tilS, tRNA(Ile)-lysidine synthase (Q8X8W8; by sequence model)
- Escherichia coli O6:H1 (strain CFT073 / ATCC 700928 / UPEC): tilS, tRNA(Ile)-lysidine synthase (Q8FL00; by sequence model)
- Exiguobacterium artemiae (strain DSM 17290 / CCUG 55495 / CIP 109462 / JCM 13490 / 255-15) (Exiguobacterium sibiricum): tilS, tRNA(Ile)-lysidine synthase (B1YGQ4; by sequence model)
- Francisella philomiragia subsp. philomiragia (strain ATCC 25017 / CCUG 19701 / FSC 153 / O#319-036): tilS, tRNA(Ile)-lysidine synthase (B0TYH9; by sequence model)
- Francisella tularensis subsp. holarctica (strain FTNF002-00 / FTA): tilS, tRNA(Ile)-lysidine synthase (A7NB76; by sequence model)
- Francisella tularensis subsp. holarctica (strain LVS): tilS, tRNA(Ile)-lysidine synthase (Q2A488; by sequence model)
- Francisella tularensis subsp. holarctica (strain OSU18): tilS, tRNA(Ile)-lysidine synthase (Q0BMM2; by sequence model)
- Francisella tularensis subsp. mediasiatica (strain FSC147): tilS, tRNA(Ile)-lysidine synthase (B2SG31; by sequence model)
- Francisella tularensis subsp. novicida (strain ATCC 15482 / CCUG 33449 / U112): tilS, tRNA(Ile)-lysidine synthase (A0Q7B6; by sequence model)
- Francisella tularensis subsp. tularensis (strain FSC 198): tilS, tRNA(Ile)-lysidine synthase (Q14H05; by sequence model)
- Francisella tularensis subsp. tularensis (strain SCHU S4 / Schu 4): tilS, tRNA(Ile)-lysidine synthase (Q5NFK3; by sequence model)
- Francisella tularensis subsp. tularensis (strain WY96-3418): tilS, tRNA(Ile)-lysidine synthase (A4IXE6; by sequence model)
- Fusobacterium nucleatum subsp. nucleatum (strain ATCC 25586 / DSM 15643 / BCRC 10681 / CIP 101130 / JCM 8532 / KCTC 2640 / LMG 13131 / VPI 4355): tilS, tRNA(Ile)-lysidine synthase (Q8RHN5; by sequence model)
- Gemmatimonas aurantiaca (strain DSM 14586 / JCM 11422 / NBRC 100505 / T-27): tilS, tRNA(Ile)-lysidine synthase (C1A873; by sequence model)
- Geobacillus kaustophilus (strain HTA426): tilS, tRNA(Ile)-lysidine synthase (Q5L3T3; by sequence model)
- Geobacter sulfurreducens (strain ATCC 51573 / DSM 12127 / PCA): tilS, tRNA(Ile)-lysidine synthase (Q74C65; by sequence model)
- Gloeobacter violaceus (strain ATCC 29082 / PCC 7421): tilS, tRNA(Ile)-lysidine synthase (Q7NNL0; by sequence model)
- Gluconobacter oxydans (strain 621H) (Gluconobacter suboxydans): tilS, tRNA(Ile)-lysidine synthase (Q5FQB6; by sequence model)
- Gracilaria tenuistipitata var. liui (Red alga): tilS, tRNA(Ile)-lysidine synthase, chloroplastic (Q6B8L1; by sequence model)
- Haemophilus ducreyi (strain 35000HP / ATCC 700724): tilS, tRNA(Ile)-lysidine synthase (Q7VPN7; by sequence model)
- Haemophilus influenzae (strain 86-028NP): tilS, tRNA(Ile)-lysidine synthase (Q4QND8; by sequence model)
- Haemophilus influenzae (strain ATCC 51907 / DSM 11121 / KW20 / Rd): tilS, tRNA(Ile)-lysidine synthase (P44689; by sequence model)
- Haemophilus influenzae (strain PittEE): tilS, tRNA(Ile)-lysidine synthase (A5UA84; by sequence model)
- Haemophilus influenzae (strain PittGG): tilS, tRNA(Ile)-lysidine synthase (A5UGS0; by sequence model)
- Halalkalibacterium halodurans (strain ATCC BAA-125 / DSM 18197 / FERM 7344 / JCM 9153 / C-125) (Bacillus halodurans): tilS, tRNA(Ile)-lysidine synthase (Q9KGH8; by sequence model)
- Hamiltonella defensa subsp. Acyrthosiphon pisum (strain 5AT): tilS, tRNA(Ile)-lysidine synthase (C4K338; by sequence model)
- Helicobacter hepaticus (strain ATCC 51449 / 3B1): tilS, tRNA(Ile)-lysidine synthase (Q7VGR5; by sequence model)
- Helicobacter pylori (strain ATCC 700392 / 26695) (Campylobacter pylori): tilS, tRNA(Ile)-lysidine synthase (O25428; by sequence model)
- Helicobacter pylori (strain J99 / ATCC 700824) (Campylobacter pylori J99): tilS, tRNA(Ile)-lysidine synthase (Q9ZLB5; by sequence model)
- Helicosporidium sp. subsp. Simulium jonesii (Green alga): tilS, tRNA(Ile)-lysidine synthase, plastid (Q2EEX9)
- Heliobacterium mobile (Heliobacillus mobilis): tilS, tRNA(Ile)-lysidine synthase (Q9ZGE2; by sequence model)
- Histophilus somni (strain 129Pt) (Haemophilus somnus): tilS, tRNA(Ile)-lysidine synthase (Q0I3D1; by sequence model)
- Histophilus somni (strain 2336) (Haemophilus somnus): tilS, tRNA(Ile)-lysidine synthase (B0UUD3; by sequence model)
- Hydrogenovibrio crunogenus (strain DSM 25203 / XCL-2) (Thiomicrospira crunogena): tilS, tRNA(Ile)-lysidine synthase (Q31G65; by sequence model)
- Hyphomonas neptunium (strain ATCC 15444): tilS, tRNA(Ile)-lysidine synthase (Q0C5V2; by sequence model)
- Idiomarina loihiensis (strain ATCC BAA-735 / DSM 15497 / L2-TR): tilS, tRNA(Ile)-lysidine synthase (Q5R0Q7; by sequence model)
- Lactiplantibacillus plantarum (strain ATCC BAA-793 / NCIMB 8826 / WCFS1) (Lactobacillus plantarum): tilS, tRNA(Ile)-lysidine synthase (Q88Z33; by sequence model)
- Lactobacillus gasseri (strain ATCC 33323 / DSM 20243 / BCRC 14619 / CIP 102991 / JCM 1131 / KCTC 3163 / NCIMB 11718 / NCTC 13722 / AM63): tilS, tRNA(Ile)-lysidine synthase (Q046D9; by sequence model)
- Lactobacillus johnsonii (strain CNCM I-12250 / La1 / NCC 533): tilS, tRNA(Ile)-lysidine synthase (Q74LA3; by sequence model)
- Lactococcus lactis subsp. lactis (strain IL1403) (Streptococcus lactis): tilS, tRNA(Ile)-lysidine synthase (Q9CJH4; by sequence model)
- Legionella pneumophila (strain Lens): tilS, tRNA(Ile)-lysidine synthase (Q5WYB4; by sequence model)
- Legionella pneumophila (strain Paris): tilS, tRNA(Ile)-lysidine synthase (Q5X6W4; by sequence model)
- Legionella pneumophila subsp. pneumophila (strain Philadelphia 1 / ATCC 33152 / DSM 7513): tilS, tRNA(Ile)-lysidine synthase (Q5ZXE5; by sequence model)
- Leifsonia xyli subsp. xyli (strain CTCB07): tilS, tRNA(Ile)-lysidine synthase (Q6ACP8; by sequence model)
- Leptospira borgpetersenii serovar Hardjo-bovis (strain JB197): tilS, tRNA(Ile)-lysidine synthase (Q04W48; by sequence model)
- Leptospira borgpetersenii serovar Hardjo-bovis (strain L550): tilS, tRNA(Ile)-lysidine synthase (Q04XC4; by sequence model)
- Leptospira interrogans serogroup Icterohaemorrhagiae serovar Lai (strain 56601): tilS, tRNA(Ile)-lysidine synthase (Q8F9P6; by sequence model)
- Leptospira interrogans serogroup Icterohaemorrhagiae serovar copenhageni (strain Fiocruz L1-130): tilS, tRNA(Ile)-lysidine synthase (Q72W10; by sequence model)
- Listeria innocua serovar 6a (strain ATCC BAA-680 / CLIP 11262): tilS/hprT, Bifunctional protein TilS/HprT (Q92F56)
- Listeria monocytogenes serotype 4b (strain F2365): tilS/hprT, Bifunctional protein TilS/HprT (Q724J4)
- Listeria monocytogenes serovar 1/2a (strain ATCC BAA-679 / EGD-e): tilS/hprT, Bifunctional protein TilS/HprT (Q8YAC7)
- Malacoplasma penetrans (strain HF-2) (Mycoplasma penetrans): tilS, tRNA(Ile)-lysidine synthase (Q8EWQ7; by sequence model)
- Mannheimia succiniciproducens (strain KCTC 0769BP / MBEL55E): tilS, tRNA(Ile)-lysidine synthase (Q65UE9; by sequence model)
- Mesomycoplasma hyopneumoniae (strain 232) (Mycoplasma hyopneumoniae): tilS, tRNA(Ile)-lysidine synthase (Q601M6; by sequence model)
- Mesoplasma florum (strain ATCC 33453 / NBRC 100688 / NCTC 11704 / L1) (Acholeplasma florum): tilS, tRNA(Ile)-lysidine synthase (Q6F0E4; by sequence model)
- Mesorhizobium japonicum (strain LMG 29417 / CECT 9101 / MAFF 303099) (Mesorhizobium loti (strain MAFF 303099)): tilS, tRNA(Ile)-lysidine synthase (Q98F87; by sequence model)
- Mesostigma viride (Green alga): tilS, tRNA(Ile)-lysidine synthase, chloroplastic (Q9MUR3; by sequence model)
- Methylibium petroleiphilum (strain ATCC BAA-1232 / LMG 22953 / PM1): tilS, tRNA(Ile)-lysidine synthase (A2SIL9; by sequence model)
- Methylobacterium nodulans (strain LMG 21967 / CNCM I-2342 / ORS 2060): tilS, tRNA(Ile)-lysidine synthase (B8IP16; by sequence model)
- Methylobacterium sp. (strain 4-46): tilS, tRNA(Ile)-lysidine synthase (B0UGN1; by sequence model)
- Methylococcus capsulatus (strain ATCC 33009 / NCIMB 11132 / Bath): tilS, tRNA(Ile)-lysidine synthase (Q607F5; by sequence model)
